Regulated entity: MAPK1
Type: protein
Organism: Homo sapiens
Identifier: P28482
Protein name: Mitogen-activated protein kinase 1

Curated causal relations that act on it:
CD19 (B-lymphocyte antigen CD19) up-regulates the activity of MAPK1 (indirect).
  Evidence (PMID 10706702; Homo sapiens): CD19 is a coreceptor on B cells that enhances the increase in cytoplasmic calcium and ERK2 activation when coligated with the B cell Ag receptor.

FGF2 (Fibroblast growth factor 2) up-regulates MAPK1 (indirect).
  Evidence (PMID 20974802; Homo sapiens): We show that several proline-directed mitogen-activated protein kinases (mapks), such as p38, erk1/2, and jnk1 are sufficient and required for the phosphorylation of ppps/tp motifs of lrp6. External stimuli, which control the activity of mapks, such as phorbol esters and fibroblast growth factor 2 (fgf2) control the choice of the lrp6-ppps/tp kinase and regulate the amplitude of lrp6 phosphorylation and wnt/beta-catenin-dependent transcription

LCK (Tyrosine-protein kinase Lck) up-regulates MAPK1 (indirect).
  Evidence (PMID 17998336; Homo sapiens): The sh3 domain of lck modulates t-cell receptor-dependent activation of extracellular signal-regulated kinase through activation of raf-1.

SHC1 (SHC-transforming protein 1) up-regulates the activity of MAPK1 (indirect).
  Evidence (PMID 17673906; Mus musculus, NIH-3T3 cell): We report that upon TGF__ stimulation, the activated TGF__ type I receptor (T_RI) recruits and directly phosphorylates ShcA proteins on tyrosine and serine. This dual phosphorylation results from an intrinsic T_RI tyrosine kinase activity that complements its well_defined serine_threonine kinase function. TGF___induced ShcA phosphorylation induces ShcA association with Grb2 and Sos, thereby initiating the well_characterised pathway linking receptor tyrosine kinases with Erk MAP kinases.

VAV1 (Proto-oncogene vav) up-regulates MAPK1 (indirect).
  Evidence (PMID 9013873; Homo sapiens): Vav may link gp130 activation to downstream mapk activation in hematopoietic cells.

phosphatidic acid (small molecule) up-regulates MAPK1 by chemical activation.
  Evidence (PMID 20231899; Homo sapiens, muscle, skeletal muscle): In addition, extracellular signal-regulated kinase (erk) is stimulated by ampk-induced pld1 activation through the formation of phosphatidic acid (pa), which is a product of pld

AKT1 (RAC-alpha serine/threonine-protein kinase) up-regulates the activity of MAPK1 by phosphorylation.
  Evidence (PMID 20693286; Homo sapiens): AKT1 stimulated PLD activity via activation of ERK. AKT1 actually phosphorylated ERK2 as a substrate (K(m) 1 μm).

MAP2K1 (Dual specificity mitogen-activated protein kinase kinase 1) up-regulates the activity of MAPK1 by phosphorylation at Tyr187 (HTGFLTEyVATRWYR), Thr185 (HDHTGFLtEYVATRW).
  Evidence (PMID 11971971; Homo sapiens, BJ cell): Mapk1 is phosphorylated by map2k1/mek1 and map2k2/mek2 on thr-185 and tyr-187 in response to external stimuli like insulin or ngf. Both phosphorylations are required for activity.
  Evidence (PMID 11730323; Mus musculus): Raf proteins have been shown to phosphorylate and activate MAPKKs (MAP kinase kinases) called MEKs (MAPK or ERK kinases) which in turn phosphorylate and activate MAPKs (MAP kinases) called ERKs
  Evidence (PMID 12270934; Homo sapiens): Mek1 as indicated by extensive phosphorylation of erk1 and erk2 during the initial 2 h of adipogenesis.

MAP2K2 (Dual specificity mitogen-activated protein kinase kinase 2) up-regulates the activity of MAPK1 by phosphorylation.
  Evidence (PMID 11730323; Mus musculus): Raf proteins have been shown to phosphorylate and activate MAPKKs (MAP kinase kinases) called MEKs (MAPK or ERK kinases) which in turn phosphorylate and activate MAPKs (MAP kinases) called ERKs

MAP2K2 (Dual specificity mitogen-activated protein kinase kinase 2) up-regulates MAPK1 by phosphorylation at Thr185 (HDHTGFLtEYVATRW), Tyr187 (HTGFLTEyVATRWYR).
  Evidence (PMID 11971971; Homo sapiens): Mapk1 is phosphorylated by map2k1/mek1 and map2k2/mek2 on thr-185 and tyr-187 in response to external stimuli like insulin or ngf. Both phosphorylations are required for activity.

MAPK1 (Mitogen-activated protein kinase 1) up-regulates the activity of MAPK1 by phosphorylation at Thr185 (HDHTGFLtEYVATRW), Tyr187 (HTGFLTEyVATRWYR).
  Evidence (PMID 1712480): Microtubule-associated protein 2 kinases, ERK1 and ERK2, undergo autophosphorylation on both tyrosine and threonine residues: implications for their mechanism of activation. 

MEK1/2 (protein family: MAP2K2, MAP2K1) up-regulates the activity of MAPK1 by phosphorylation at Thr185 (HDHTGFLtEYVATRW), Tyr187 (HTGFLTEyVATRWYR).
  Evidence (PMID 11971971; Homo sapiens, BJ cell): Mapk1 is phosphorylated by map2k1/mek1 and map2k2/mek2 on thr-185 and tyr-187 in response to external stimuli like insulin or ngf. Both phosphorylations are required for activity.
  Evidence (PMID 12270934; Homo sapiens, adipocyte): Mek1 as indicated by extensive phosphorylation of erk1 and erk2 during the initial 2 h of adipogenesis.
  Evidence (PMID 11730323; Mus musculus): Raf proteins have been shown to phosphorylate and activate MAPKKs (MAP kinase kinases) called MEKs (MAPK or ERK kinases) which in turn phosphorylate and activate MAPKs (MAP kinases) called ERKs

PBK (Lymphokine-activated killer T-cell-originated protein kinase) up-regulates the activity of MAPK1 by phosphorylation.
  Evidence (PMID 17631144; Homo sapiens): Phosphorylation of ELK1 or ERK2 increased dramatically compared with controls and suggested that TOPK or ERK2 could enhance ERK2 or TOPK kinase activity by respective and mutual phosphorylation of each other. The results indicated that active TOPK could strongly phosphorylate ERK2 and very weakly phosphorylate ERK1.

PRKCH (Protein kinase C eta type) up-regulates the activity of MAPK1 by phosphorylation.
  Evidence (PMID 28939105; Homo sapiens, MCF-7 cell): Protein kinase C-eta regulates Mcl-1 level via ERK1. knockdown of PKCη but not PKCα, -δ or -ε caused a significant decrease in ERK (extracellular signal-regulated kinase) phosphorylation. Knockdown of ERK1 but not ERK2 decreased Mcl-1 level, and the decrease in Mcl-1 caused by PKCη knockdown was restored by ERK1 overexpression. These results suggest that PKCη utilizes the ERK signaling pathway to protect against ubiquitin-mediated proteasomal degradation of Mcl-1.

RET (Proto-oncogene tyrosine-protein kinase receptor Ret) up-regulates MAPK1 by phosphorylation at Tyr187 (HTGFLTEyVATRWYR).
  Evidence (PMID 16153436; Homo sapiens): We hypothesized that ret could directly phosphorylate fak and erk. erk 2 could be phosphorylated at y187 (y204 in erk1).

RIPK2 (Receptor-interacting serine/threonine-protein kinase 2) up-regulates the activity of MAPK1 by phosphorylation.
  Evidence (PMID 10559258; Homo sapiens): RIP2 directly phosphorylates and activates ERK2 in vivo and in vitro.

SGK1 (Serine/threonine-protein kinase Sgk1) up-regulates the activity of MAPK1 by phosphorylation at Ser29 (GPRYTNLsYIGEGAY).
  Evidence (PMID 19447520; Homo sapiens, Hep-G2 cell): SGK1 was found to physically interact with ERK1/2 as well as MEK1/2. Furthermore, SGK1 mediated the phosphorylation of ERK2 on Ser(29) in a serum-dependent manner. Replacement of Ser(29) to aspartic acid, which mimics the phosphorylation of Ser(29), enhanced the ERK2 activity as well as the MEK/ERK complexes formation.

STK33 (Serine/threonine-protein kinase 33) up-regulates the activity of MAPK1 by phosphorylation.
  Evidence (PMID 30760631; Homo sapiens): In vitro kinase assay results indicated that STK33 can phosphorylate ERK2. STK33 phosphorylated ERK2 and increased the activity of ERK2 and promote the tumorigenesis of colorectal cancer HCT15 cells.

NR3C1 (Glucocorticoid receptor) down-regulates the activity of MAPK1 (indirect).
  Evidence (PMID 11742987; Mus musculus, NIH-3T3 cell): Glucocorticoids inhibit MAP kinase via increased expression and decreased degradation of MKP-1 Both induction of MKP-1 expression and inhibition of its degradation are necessary for glucocorticoid-mediated inhibition of Erk-1/2 activation. In NIH-3T3 fibroblasts, although glucocorticoids up-regulate the MKP-1 level, they do not attenuate the proteasomal degradation of this protein and consequently they are unable to inhibit Erk-1/2 activity.

PEA15 (Astrocytic phosphoprotein PEA-15) down-regulates MAPK1 (indirect).
  Evidence (PMID 11702783; Homo sapiens): Here, we report that pea-15, a protein variably expressed in multiple cell types, blocks erk-dependent transcription and proliferation by binding erks and preventing their localization in the nucleus._ Pea-15 can redirect the biological outcome of map kinase signaling by regulating the subcellular localization of erk map kinase.

DAPK1 (Death-associated protein kinase 1) down-regulates MAPK1 by binding.
  Evidence (PMID 15616583; Homo sapiens): Conversely, dapk promotes the cytoplasmic retention of erk, thereby inhibiting erk signaling in the nucleus.

DUSP9 (Dual specificity protein phosphatase 9) down-regulates MAPK1 by binding.
  Evidence (PMID 21908610; Homo sapiens): Here we demonstrate that inactivation of both erk1/2 and p38_ by dusp9/mkp-4 is mediated by a conserved arginine-rich kinase interaction motif located within the amino-terminal non-catalytic domain of the protein.

PPP2R5C (Serine/threonine-protein phosphatase 2A 56 kDa regulatory subunit gamma isoform) down-regulates MAPK1 by binding.
  Evidence (PMID 16456541; Homo sapiens): B56-containing pp2a dephosphorylate erk and their activity is controlled by the early gene iex-1 and erk

4-[2-(2-chloro-4-fluoroanilino)-5-methyl-4-pyrimidinyl]-N-[(1S)-1-(3-chlorophenyl)-2-hydroxyethyl]-1H-pyrrole-2-carboxamide (chemical) down-regulates the activity of MAPK1 by chemical inhibition.
  Evidence (PMID 31482470; Homo sapiens, leukemia cell): In the present study, we have shown that ERK2 inhibitor VX-11e demonstrates a potent synergy with voreloxin in leukemia cell lines and that this effect is associated with the inhibition of proliferation, cell cycle arrest and induction of apoptosis.

DUSP1 (Dual specificity protein phosphatase 1) down-regulates MAPK1 by dephosphorylation.
  Evidence (PMID 10617468; Homo sapiens): The mitogen-activated protein (map) kinase cascade is inactivated at the level of map kinase by members of the map kinase phosphatase (mkp) family, including mkp-1

DUSP1 (Dual specificity protein phosphatase 1) down-regulates the activity of MAPK1 by dephosphorylation at Tyr187 (HTGFLTEyVATRWYR), Thr185 (HDHTGFLtEYVATRW).
  Evidence (PMID 7535768; Rattus norvegicus): We demonstrate that ERK, JNK, and p38 are activated by distinct combinations of stimuli in T cells that simulate full or partial activation through the T cell receptor. These kinases are regulated by reversible phosphorylation on Tyr and Thr, and the dual specific phosphatases PAC1 and MKP-1 previously have been implicated in the in vivo inactivation of ERK or of ERK and JNK, respectively

DUSP2 (Dual specificity protein phosphatase 2) down-regulates MAPK1 by dephosphorylation.
  Evidence (PMID 8626452; Homo sapiens): Pac1 and mkp-1 previously have been implicated in the in vivo inactivation of erk or of erk and jnk, respectively.

DUSP3 (Dual specificity protein phosphatase 3) down-regulates the activity of MAPK1 by dephosphorylation at Tyr187 (HTGFLTEyVATRWYR).
  Evidence (PMID 10224087; Chlorocebus aethiops, COS cell): Extracellular regulated kinases (ERK) 1 and ERK2 are authentic substrates for the dual-specificity protein-tyrosine phosphatase VHR. A novel role in down-regulating the ERK pathway. Catalysis by VHR requires the native structure of ERK and is specific for tyrosine 185 of ERK2

DUSP4 (Dual specificity protein phosphatase 4) down-regulates the activity of MAPK1 by dephosphorylation at Tyr187 (HTGFLTEyVATRWYR), Thr185 (HDHTGFLtEYVATRW).
  Evidence (PMID 7535768; Rattus norvegicus): Dephosphorylation and Inactivation of ERKs A single protein kinase, MEK, activates ERK2 by phosphorylating threonine 183 and tyrosine 185

DUSP4 (Dual specificity protein phosphatase 4) down-regulates MAPK1 by dephosphorylation.
  Evidence (PMID 8626452; Homo sapiens): Here we characterize a new map kinase phosphatase, mkp-2, that is induced in human peripheral blood t cells with phorbol 12-myristate 13-acetate and is expressed in a variety of nonhematopoietic tissues as well. We show that the in vivo substrate specificities of individual phosphatases are unique. Pac1, mkp-2, and mkp-1 recognize erk and p38, erk and jnk, and erk, p38, and jnk, respectively.

DUSP5 (Dual specificity protein phosphatase 5) down-regulates MAPK1 by dephosphorylation.
  Evidence (PMID 10224087; Homo sapiens): Extracellular regulated kinases (erk) 1 and erk2 are authentic substrates for the dual-specificity protein-tyrosine phosphatase vhr. A novel role in down-regulating the erk pathway
  Evidence (PMID 15713638; Homo sapiens): Here we demonstrate that dusp5, an inducible nuclear phosphatase, interacts specifically with erk2 via a kinase interaction motif (kim) within its amino-terminal noncatalytic domain. This binding determines the substrate specificity of dusp5 in vivo, as it inactivates erk2 but not jun n-terminal protein kinase or p38 map kinase.

DUSP6 (Dual specificity protein phosphatase 6) down-regulates MAPK1 by dephosphorylation.
  Evidence (PMID 12840032; Homo sapiens): P-erk1/2 proteins were efficiently dephosphorylated in vitro by protein phosphatases 1 and 2a (pp1/2a) and mapk phosphatase 3 (mkp3).

DUSP6 (Dual specificity protein phosphatase 6) down-regulates the activity of MAPK1 by dephosphorylation.
  Evidence (PMID 20638106; Homo sapiens): Dual-specificity phosphatase six (DUSP6, MKP3, or PYST1) dephosphorylates phosphotyrosine and phosphothreonine residues on ERK-2 (MAPK1) to inactivate the ERK-2 kinase.

DUSP7 (Dual specificity protein phosphatase 7) down-regulates MAPK1 by dephosphorylation.
  Evidence (PMID 9788880; Homo sapiens, breast cancer cell, skin): Pyst2 preferentially dephosphorylates and inactivates p42 map kinase in vitro and in vivo

DUSP9 (Dual specificity protein phosphatase 9) down-regulates MAPK1 by dephosphorylation.
  Evidence (PMID 21908610; Homo sapiens): In addition, although mutation of ser-58 to either alanine or glutamic acid does not affect the intrinsic catalytic activity of dusp9/mkp-4, phospho-mimetic (ser-58 to glu) substitution inhibits both the interaction of dusp9/mkp-4 with erk2 and p38? In vivo and its ability to dephosphorylate and inactivate these map kinases.

PP1 (protein family: PPP1CC, PPP1CA, PPP1CB) down-regulates MAPK1 by dephosphorylation.
  Evidence (PMID 12840032; Homo sapiens): P-erk1/2 proteins were efficiently dephosphorylated in vitro by protein phosphatases 1 and 2a (pp1/2a) and mapk phosphatase 3 (mkp3)

PPP1CA (Serine/threonine-protein phosphatase PP1-alpha catalytic subunit) down-regulates MAPK1 by dephosphorylation.
  Evidence (PMID 12840032; Homo sapiens): P-erk1/2 proteins were efficiently dephosphorylated in vitro by protein phosphatases 1 and 2a (pp1/2a) and mapk phosphatase 3 (mkp3)

PPP2CA (Serine/threonine-protein phosphatase 2A catalytic subunit alpha isoform) down-regulates the activity of MAPK1 by dephosphorylation at Thr185 (HDHTGFLtEYVATRW).
  Evidence (PMID 7780739; Rattus norvegicus): Inactivation of p42 MAP kinase by protein phosphatase 2A and a protein tyrosine phosphatase, but not CL100, in various cell lines Protein phosphatase-2A was the only vanadate-insensitive phosphatase acting on Thr 183 of p42mapk or on MAPKK to be detected in PC12 cell extracts.
  Evidence (PMID 12840032; Homo sapiens, dermal fibroblast): P-erk1/2 proteins were efficiently dephosphorylated in vitro by protein phosphatases 1 and 2a (pp1/2a) and mapk phosphatase 3 (mkp3).Mapk activity is tightly regulated by phosphorylation and dephosphorylation. The activation of the mapk activity requires the dual phosphorylation of the ser/thr and tyr residues in the txy kinase activation motif (1113), and deactivation occurs through the action of either ser/thr protein phosphatase

PPP2CA (Serine/threonine-protein phosphatase 2A catalytic subunit alpha isoform) down-regulates MAPK1 by dephosphorylation at Thr185 (HDHTGFLtEYVATRW); target modified by phosphorylation:Thr185.
  Evidence (PMID 16456541; Homo sapiens): B56-containing pp2a dephosphorylate erk and their activity is controlled by the early gene iex-1 and erk
  Evidence (PMID 20626350; Homo sapiens): In particular, p38 mapk activity stimulates the physical association between ppa2 and mkk1/2- erk1/2 complex, leading to mkk1/2 dephosphorilation by pp2a . p38 mapks activity stimulates the physical association between pp2a and erk complex, leading to mkk1/2 dephosphorylation by pp2a.

PPP2CB (Serine/threonine-protein phosphatase 2A catalytic subunit beta isoform) down-regulates the activity of MAPK1 by dephosphorylation at Thr185 (HDHTGFLtEYVATRW).
  Evidence (PMID 7780739; Rattus norvegicus): Inactivation of p42 MAP kinase by protein phosphatase 2A and a protein tyrosine phosphatase, but not CL100, in various cell lines Protein phosphatase-2A was the only vanadate-insensitive phosphatase acting on Thr 183 of p42mapk or on MAPKK to be detected in PC12 cell extracts.

PTPN7 (Tyrosine-protein phosphatase non-receptor type 7) down-regulates MAPK1 by dephosphorylation.
  Evidence (PMID 10415025; Homo sapiens, HEK-293 cell): Lc-ptp dephosphorylated erk2 in vitro. the complex formation of lc-ptp with erk is the essential mechanism for the suppression. Taken collectively, these results indicate that lc-ptp suppresses mitogen-activated protein kinase directly in vivo.

PTPN7 (Tyrosine-protein phosphatase non-receptor type 7) down-regulates the activity of MAPK1 by dephosphorylation at Tyr187 (HTGFLTEyVATRWYR).
  Evidence (PMID 16226275; Homo sapiens): First, Erk phosphorylates HePTP at residues Thr45 and Ser72. Second, HePTP dephosphorylates Erk at PTyr185
  Evidence (PMID 10702794; Homo sapiens): HePTP efficiently dephosphorylated active ERK2 on the tyrosine residue in the activation loop in vitro. Together, these data identify ERK2 as a specific and direct target of HePTP and are consistent with a model in which HePTP negatively regulates ERK2 activity as part of a feedback mechanism

PTPRB (Receptor-type tyrosine-protein phosphatase beta) down-regulates MAPK1 by dephosphorylation.
  Evidence (PMID 21454675; Homo sapiens): Expression of rptp-beta inhibits both mek1/2 and erk1/2 phosphorylation.

PTPRE (Receptor-type tyrosine-protein phosphatase epsilon) down-regulates the activity of MAPK1 by dephosphorylation at Thr185 (HDHTGFLtEYVATRW), Tyr187 (HTGFLTEyVATRWYR).
  Evidence (PMID 12754301; Homo sapiens): The effect of PTP epsilon on ERKs is at least in part indirect because phosphorylation of the threonine residue in the ERK activation loop is reduced in the presence of PTP epsilon. Nonetheless, PTP epsilon is present in a molecular complex with ERK, providing PTP epsilon with opportunity to act on ERK proteins also directly. We conclude that PTP epsilon is a physiological inhibitor of ERK signaling These enzymes are joined by the large family of dual-specificity phosphatases, which are structurally similar to tyrosine phosphatases but which can dephosphorylate both residues of the activation loop

PTPRJ (Receptor-type tyrosine-protein phosphatase eta) down-regulates the activity of MAPK1 by dephosphorylation at Tyr205 (IMLNSKGyTKSIDIW), Tyr187 (HTGFLTEyVATRWYR).
  Evidence (PMID 19494114; Homo sapiens, HEK-293 cell): In this study we show that one of these potential targets, the erk1/2, is indeed a direct dep-1 substrate in vivo.
  Evidence (PMID 19494114; in vitro): Tumor suppressor density-enhanced phosphatase-1 (DEP-1) inhibits the RAS pathway by direct dephosphorylation of ERK1/2 kinases. Pulldown and in vitro dephosphorylation assays confirmed our prediction and demonstrated an overall specificity of DEP-1 in targeting the phosphorylated tyrosine 204 of ERK1/2.

PTPRJ (Receptor-type tyrosine-protein phosphatase eta) down-regulates MAPK1 by dephosphorylation at Tyr205 (IMLNSKGyTKSIDIW).
  Evidence (PMID 12771128; Homo sapiens): A dominant-negative mutant of high cell density-enhanced ptp 1 (dep-1)//cd148 as well as reduction of its expression by rna interference partially restore vegfr-2 phosphorylation and map kinase activation.
  Evidence (PMID 19494114; Homo sapiens): In this study we show that one of these potential targets, the erk1/2, is indeed a direct dep-1 substrate in vivo.

PTPRR (Receptor-type tyrosine-protein phosphatase R) down-regulates the activity of MAPK1 by dephosphorylation at Tyr187 (HTGFLTEyVATRWYR).
  Evidence (PMID 11493009; Chlorocebus aethiops, COS cell): Specifically, the complex formation between PTP-SL and ERK2 involves an unusual interaction leading to the phosphorylation of PTP-SL by ERK2 at Thr253 and the inactivating dephosphorylation of ERK2 by PTP-SL. PTP-SL dephosphorylates the regulatory phosphotyrosine on the active loop of ERK1/2. Tyrosine dephosphorylation of ERK1/2 causes the inactivation of ERK1/2 and its retention in the cytoplasm